B7ZN28
Organism: Mus musculus

Receptors in cell-cell communication lists:
1. A0A0A6YXN8: listed by OmniPath ligrecextra
2. Nectin4 (Nectin-4): listed by OmniPath ligrecextra
3. Sirpa (Tyrosine-protein phosphatase non-receptor type substrate 1): listed by OmniPath ligrecextra